Curated chemical-gene interactions, Comparative Toxicogenomics Database
Organism: Homo sapiens

The compound results in increased expression of mRNA:
- IL1B, PDGFA, TGFB1, TNF (PMID 30978295)
- AHR, CYP1A1, NCEH1 (PMID 32171938)
- ABCG2, NR1I2 (PMID 39284535)
- ABCB1 (PMID 15130596)

The compound results in decreased activity of protein:
- ACHE, BCHE (PMID 19699221)
- APEH (PMID 15888665)
- CES1 (PMID 15896444)
- ESR1 (PMID 22562034)
- FAAH (PMID 34756920)
- PNPLA6 (PMID 20382209)

The compound binds to protein:
- DDC, GAD1, GAD2, HDC (PMID 35151785)
- ALB (PMID 15525694)
- PGR (PMID 31889325)
- TF (PMID 18930948)

The compound affects the expression of mRNA:
- ABCG2, ACOX1, AGPAT2, NR1H3 (PMID 34756920)

The compound results in increased expression of protein:
- ABCG2, AGPAT2 (PMID 34756920)
- MCM2 (PMID 32171938)

The compound results in increased activity of protein:
- ESR1 (PMID 32171938)
- TGM2 (PMID 32749514)

The compound results in increased phosphorylation of protein:
- ACHE (PMID 18423506)

The compound results in decreased expression of mRNA:
- ESR1 (PMID 32171938)

The compound metabolite affects the activity of protein:
- TP53 (PMID 35435491)

Interactions in context:
- anandamide affects the reaction [the compound affects the expression of ABCG2 mRNA] (PMID 34756920)
- oleoylethanolamide affects the reaction [the compound affects the expression of ABCG2 mRNA] (PMID 34756920)
- CHD8 protein affects the reaction [the compound results in decreased activity of ACHE protein] (PMID 34259569)
- the compound binds to and results in decreased activity of ACHE protein (PMID 17702992)
- [the compound results in increased phosphorylation of ACHE protein] inhibits the reaction [thioflavin T binds to ACHE protein] (PMID 18423506)
- anandamide affects the reaction [the compound affects the expression of ACOX1 mRNA] (PMID 34756920)
- oleoylethanolamide affects the reaction [the compound affects the expression of ACOX1 mRNA] (PMID 34756920)
- PON1 gene polymorphism affects the susceptibility to [the compound affects the expression of ACTG1 mRNA] (PMID 21673326)
- anandamide affects the reaction [the compound affects the expression of AGPAT2 mRNA] (PMID 34756920)
- oleoylethanolamide affects the reaction [the compound affects the expression of AGPAT2 mRNA] (PMID 34756920)
- ALB protein results in decreased susceptibility to the compound (PMID 20211614)
- ALB protein results in decreased susceptibility to [the compound results in decreased activity of BCHE protein] (PMID 20211614)
- ALB protein results in increased hydrolysis of the compound (PMID 20211614)
- PON1 gene polymorphism affects the susceptibility to [the compound affects the expression of ALDH18A1 mRNA] (PMID 21673326)
- PON1 gene polymorphism affects the susceptibility to [the compound affects the expression of ANK3 mRNA] (PMID 21673326)
- PON1 gene polymorphism affects the susceptibility to [the compound affects the expression of APOC1 mRNA] (PMID 21673326)
- PON1 gene polymorphism affects the susceptibility to [the compound affects the expression of ATP2B2 mRNA] (PMID 21673326)
- PON1 gene polymorphism affects the susceptibility to [the compound affects the expression of ATP5MF mRNA] (PMID 21673326)
- PON1 gene polymorphism affects the susceptibility to [the compound affects the expression of ATP5MG mRNA] (PMID 21673326)
- PON1 gene polymorphism affects the susceptibility to [the compound affects the expression of ATP5PD mRNA] (PMID 21673326)
- PON1 gene polymorphism affects the susceptibility to [the compound affects the expression of BPNT1 mRNA] (PMID 21673326)
- PON1 gene polymorphism affects the susceptibility to [the compound affects the expression of CACNA1F mRNA] (PMID 21673326)
- CHD8 protein affects the susceptibility to the compound (PMID 34259569)
- PON1 gene polymorphism affects the susceptibility to [the compound affects the expression of CHERP mRNA] (PMID 21673326)
- PON1 gene polymorphism affects the susceptibility to [the compound affects the expression of CNTFR mRNA] (PMID 21673326)
- PON1 gene polymorphism affects the susceptibility to [the compound affects the expression of CNTNAP5A mRNA] (PMID 21673326)
- PON1 gene polymorphism affects the susceptibility to [the compound affects the expression of CNTNAP5C mRNA] (PMID 21673326)
- PON1 gene polymorphism affects the susceptibility to [the compound affects the expression of COX15 mRNA] (PMID 21673326)
- PON1 gene polymorphism affects the susceptibility to [the compound affects the expression of COX6C mRNA] (PMID 21673326)
- PON1 gene polymorphism affects the susceptibility to [the compound affects the expression of COX7A2 mRNA] (PMID 21673326)
- PON1 gene polymorphism affects the susceptibility to [the compound affects the expression of COX7A2L mRNA] (PMID 21673326)
- PON1 gene polymorphism affects the susceptibility to [the compound affects the expression of COXFA4 mRNA] (PMID 21673326)
- PON1 gene polymorphism affects the susceptibility to [the compound affects the expression of CPT1C mRNA] (PMID 21673326)
- PON1 gene polymorphism affects the susceptibility to [the compound affects the expression of CYB5A mRNA] (PMID 21673326)
- 2-methyl-2H-pyrazole-3-carboxylic acid (2-methyl-4-o-tolylazophenyl)amide inhibits the reaction [the compound results in increased expression of CYP1A1 mRNA] (PMID 32171938)
- CYP2B6 protein polymorphism affects the chemical synthesis of the compound (PMID 22281205)
- CYP2B6 protein results in increased chemical synthesis of the compound (PMID 22281205)
- CYP2B6 results in increased chemical synthesis of the compound (PMID 20709133)
- CYP3A4 results in increased chemical synthesis of the compound (PMID 20709133)
- PON1 gene polymorphism affects the susceptibility to [the compound affects the expression of DCTN1 mRNA] (PMID 21673326)
- the compound binds to [DDC protein binds to Pyridoxal Phosphate] (PMID 35151785)
- PON1 gene polymorphism affects the susceptibility to [the compound affects the expression of DHODH mRNA] (PMID 21673326)
- PON1 gene polymorphism affects the susceptibility to [the compound affects the expression of DLG4 mRNA] (PMID 21673326)
- PON1 gene polymorphism affects the susceptibility to [the compound affects the expression of DPYSL2 mRNA] (PMID 21673326)
- PON1 gene polymorphism affects the susceptibility to [the compound affects the expression of ELAVL3 mRNA] (PMID 21673326)
- PON1 gene polymorphism affects the susceptibility to [the compound affects the expression of EPHB1 mRNA] (PMID 21673326)
- PON1 gene polymorphism affects the susceptibility to [the compound affects the expression of ERC2 mRNA] (PMID 21673326)
- Tamoxifen inhibits the reaction [the compound results in increased activity of ESR1 protein] (PMID 32171938)
- PON1 gene polymorphism affects the susceptibility to [the compound affects the expression of FIS1 mRNA] (PMID 21673326)
- the compound binds to [GAD1 protein binds to Pyridoxal Phosphate] (PMID 35151785)
- the compound binds to [GAD2 protein binds to Pyridoxal Phosphate] (PMID 35151785)
- the compound binds to [HDC protein binds to Pyridoxal Phosphate] (PMID 35151785)
- PON1 gene polymorphism affects the susceptibility to [the compound affects the expression of HK1 mRNA] (PMID 21673326)
- PON1 gene polymorphism affects the susceptibility to [the compound affects the expression of HK2 mRNA] (PMID 21673326)
- PON1 gene polymorphism affects the susceptibility to [the compound affects the expression of INA mRNA] (PMID 21673326)
- PON1 gene polymorphism affects the susceptibility to [the compound affects the expression of LETM1 mRNA] (PMID 21673326)
- PON1 gene polymorphism affects the susceptibility to [the compound affects the expression of MGST1 mRNA] (PMID 21673326)
- PON1 gene polymorphism affects the susceptibility to [the compound affects the expression of MYLIP mRNA] (PMID 21673326)
- PON1 gene polymorphism affects the susceptibility to [the compound affects the expression of NCAM1 mRNA] (PMID 21673326)
- PON1 gene polymorphism affects the susceptibility to [the compound affects the expression of NDUFA1 mRNA] (PMID 21673326)
- PON1 gene polymorphism affects the susceptibility to [the compound affects the expression of NDUFA12 mRNA] (PMID 21673326)
- PON1 gene polymorphism affects the susceptibility to [the compound affects the expression of NDUFA13 mRNA] (PMID 21673326)
- PON1 gene polymorphism affects the susceptibility to [the compound affects the expression of NDUFA2 mRNA] (PMID 21673326)
- PON1 gene polymorphism affects the susceptibility to [the compound affects the expression of NDUFA5 mRNA] (PMID 21673326)
- PON1 gene polymorphism affects the susceptibility to [the compound affects the expression of NDUFA6 mRNA] (PMID 21673326)
- PON1 gene polymorphism affects the susceptibility to [the compound affects the expression of NDUFB11 mRNA] (PMID 21673326)
- PON1 gene polymorphism affects the susceptibility to [the compound affects the expression of NDUFB3 mRNA] (PMID 21673326)
- PON1 gene polymorphism affects the susceptibility to [the compound affects the expression of NDUFB4 mRNA] (PMID 21673326)
- PON1 gene polymorphism affects the susceptibility to [the compound affects the expression of NDUFB5 mRNA] (PMID 21673326)
- PON1 gene polymorphism affects the susceptibility to [the compound affects the expression of NDUFB6 mRNA] (PMID 21673326)
- PON1 gene polymorphism affects the susceptibility to [the compound affects the expression of NDUFB8 mRNA] (PMID 21673326)
- PON1 gene polymorphism affects the susceptibility to [the compound affects the expression of NDUFS6 mRNA] (PMID 21673326)
- PON1 gene polymorphism affects the susceptibility to [the compound affects the expression of NDUFV2 mRNA] (PMID 21673326)
- PON1 gene polymorphism affects the susceptibility to [the compound affects the expression of NF1 mRNA] (PMID 21673326)
- PON1 gene polymorphism affects the susceptibility to [the compound affects the expression of NLGN1 mRNA] (PMID 21673326)
- PON1 gene polymorphism affects the susceptibility to [the compound affects the expression of NLGN2 mRNA] (PMID 21673326)
- PON1 gene polymorphism affects the susceptibility to [the compound affects the expression of NLGN3 mRNA] (PMID 21673326)
- PON1 gene polymorphism affects the susceptibility to [the compound affects the expression of NOG mRNA] (PMID 21673326)
- PON1 gene polymorphism affects the susceptibility to [the compound affects the expression of NOS1AP mRNA] (PMID 21673326)
- oleoylethanolamide affects the reaction [the compound affects the expression of NR1H3 mRNA] (PMID 34756920)
- PON1 gene polymorphism affects the susceptibility to [the compound affects the expression of NRXN2 mRNA] (PMID 21673326)
- PON1 gene polymorphism affects the susceptibility to [the compound affects the expression of NSF mRNA] (PMID 21673326)
- PON1 gene polymorphism affects the susceptibility to [the compound affects the expression of OXA1L mRNA] (PMID 21673326)
- PON1 gene polymorphism affects the susceptibility to [the compound affects the expression of PAM16 mRNA] (PMID 21673326)
- the compound inhibits the reaction [Progesterone binds to PGR protein] (PMID 31889325)
- PON1 gene polymorphism affects the susceptibility to [the compound affects the expression of PMPCA mRNA] (PMID 21673326)
- PNPLA6 protein mutant form affects the susceptibility to the compound (PMID 20382209)
- PNPLA6 protein mutant form results in decreased susceptibility to the compound (PMID 20603202)
- [Calcium results in increased activity of PON1 protein] which results in decreased susceptibility to the compound (PMID 27132127)
- [Egtazic Acid results in decreased activity of PON1 protein] which results in increased susceptibility to the compound (PMID 27132127)
- [Polyethylene Glycols binds to PON1 protein] which results in increased hydrolysis of the compound (PMID 22414384)
- PON1 gene polymorphism affects the susceptibility to [the compound affects the expression of PON2 mRNA] (PMID 21673326)
- PON1 gene polymorphism affects the susceptibility to [the compound affects the expression of PPFIA3 mRNA] (PMID 21673326)
- PON1 gene polymorphism affects the susceptibility to [the compound affects the expression of RIMS4 mRNA] (PMID 21673326)
- PON1 gene polymorphism affects the susceptibility to [the compound affects the expression of SDCBP2 mRNA] (PMID 21673326)
- PON1 gene polymorphism affects the susceptibility to [the compound affects the expression of SEMA4B mRNA] (PMID 21673326)
- PON1 gene polymorphism affects the susceptibility to [the compound affects the expression of SEMA4F mRNA] (PMID 21673326)
- PON1 gene polymorphism affects the susceptibility to [the compound affects the expression of SEMA5B mRNA] (PMID 21673326)
- PON1 gene polymorphism affects the susceptibility to [the compound affects the expression of SLC25A14 mRNA] (PMID 21673326)
- PON1 gene polymorphism affects the susceptibility to [the compound affects the expression of SLC25A16 mRNA] (PMID 21673326)
- PON1 gene polymorphism affects the susceptibility to [the compound affects the expression of SLC25A37 mRNA] (PMID 21673326)
- PON1 gene polymorphism affects the susceptibility to [the compound affects the expression of SLC25A44 mRNA] (PMID 21673326)
- PON1 gene polymorphism affects the susceptibility to [the compound affects the expression of SLC7A5 mRNA] (PMID 21673326)
- PON1 gene polymorphism affects the susceptibility to [the compound affects the expression of SLIT3 mRNA] (PMID 21673326)
- PON1 gene polymorphism affects the susceptibility to [the compound affects the expression of SNAPIN mRNA] (PMID 21673326)
- PON1 gene polymorphism affects the susceptibility to [the compound affects the expression of SPTB mRNA] (PMID 21673326)
- PON1 gene polymorphism affects the susceptibility to [the compound affects the expression of STAT3 mRNA] (PMID 21673326)
- PON1 gene polymorphism affects the susceptibility to [the compound affects the expression of SUCLG1 mRNA] (PMID 21673326)
- PON1 gene polymorphism affects the susceptibility to [the compound affects the expression of SYN1 mRNA] (PMID 21673326)
- PON1 gene polymorphism affects the susceptibility to [the compound affects the expression of SYN2 mRNA] (PMID 21673326)
- PON1 gene polymorphism affects the susceptibility to [the compound affects the expression of SYN3 mRNA] (PMID 21673326)
- PON1 gene polymorphism affects the susceptibility to [the compound affects the expression of SYT1 mRNA] (PMID 21673326)
- PON1 gene polymorphism affects the susceptibility to [the compound affects the expression of TIMM10 mRNA] (PMID 21673326)
- PON1 gene polymorphism affects the susceptibility to [the compound affects the expression of TIMM17A mRNA] (PMID 21673326)
- PON1 gene polymorphism affects the susceptibility to [the compound affects the expression of TIMM8A1 mRNA] (PMID 21673326)
- PON1 gene polymorphism affects the susceptibility to [the compound affects the expression of TIMM8B mRNA] (PMID 21673326)
- PON1 gene polymorphism affects the susceptibility to [the compound affects the expression of TNR mRNA] (PMID 21673326)
- PON1 gene polymorphism affects the susceptibility to [the compound affects the expression of TOMM22 mRNA] (PMID 21673326)
- PON1 gene polymorphism affects the susceptibility to [the compound affects the expression of UNC13A mRNA] (PMID 21673326)
- PON1 gene polymorphism affects the susceptibility to [the compound affects the expression of UQCRC2 mRNA] (PMID 21673326)
- PON1 gene polymorphism affects the susceptibility to [the compound affects the expression of VPS13A mRNA] (PMID 21673326)
- PON1 protein affects the susceptibility to the compound (PMID 21673326)
- PON1 protein polymorphism affects the hydrolysis of the compound (PMID 25093614)
- PON1 protein polymorphism affects the metabolism of the compound (PMID 19071155)
- PON1 protein polymorphism results in decreased susceptibility to the compound (PMID 19071155)
- PON1 protein polymorphism results in increased susceptibility to the compound (PMID 16007003)
- PON1 protein results in decreased susceptibility to the compound (PMID 23123254)
- PON1 protein results in increased hydrolysis of the compound (PMID 19371602, 22414384)

Effects on cell and tissue processes:
- CHD8 protein affects the reaction [[the compound affects acetylcholine metabolic process] which results in increased abundance of Acetylcholine], in Neural Stem Cells, Cell Line (PMID 34259569)
- the compound affects acetylcholine metabolic process, in Neural Stem Cells, Cell Line (PMID 34259569)
- [the compound affects acetylcholine metabolic process] which results in increased abundance of Acetylcholine, in Neural Stem Cells, Cell Line (PMID 34259569)
- the compound results in increased activation of cysteine-type endopeptidase activity involved in apoptotic process, in Cerebral Cortex, Neural Stem Cells, Cells, Cultured (PMID 25841707)
- the compound results in decreased calcium ion import, in Neurons, Cell Line, Tumor (PMID 36347328)
- the compound results in increased cell death, in Colon, Cell Line, Tumor (PMID 26514924)
- the compound results in increased cell death, in HT29 Cells (PMID 26514924)
- the compound results in increased cell death, in Colon, Cell Line (PMID 26514924)
- the compound results in increased cell death, in Hep G2 Cells (PMID 26514924)
- the compound results in increased cell death, in Liver, Cell Line (PMID 26514924)
- the compound results in decreased cell population proliferation, in Neural Stem Cells, Cell Line (PMID 22634143)
- [CHD8 protein affects the susceptibility to the compound] which affects cellular metabolic process, in Neural Stem Cells, Cell Line (PMID 34259569)
- CHD8 protein affects the reaction [[the compound affects choline metabolic process] which results in decreased abundance of Choline], in Neural Stem Cells, Cell Line (PMID 34259569)
- the compound affects choline metabolic process, in Neural Stem Cells, Cell Line (PMID 34259569)
- [the compound affects choline metabolic process] which results in decreased abundance of Choline, in Neural Stem Cells, Cell Line (PMID 34259569)
- [CHD8 protein affects the susceptibility to the compound] which affects folic acid metabolic process, in Neural Stem Cells, Cell Line (PMID 34259569)
- [[CHD8 protein affects the susceptibility to the compound] which affects folic acid metabolic process] which affects the abundance of Folic Acid, in Neural Stem Cells, Cell Line (PMID 34259569)
- CHD8 protein affects the reaction [[the compound affects glutamate metabolic process] which results in increased abundance of Glutamic Acid], in Neural Stem Cells, Cell Line (PMID 34259569)
- the compound affects glutamate metabolic process, in Neural Stem Cells, Cell Line (PMID 34259569)
- [the compound affects glutamate metabolic process] which results in increased abundance of Glutamic Acid, in Neural Stem Cells, Cell Line (PMID 34259569)
- [CHD8 protein affects the susceptibility to the compound] which affects kynurenic acid metabolic process, in Neural Stem Cells, Cell Line (PMID 34259569)
- [[CHD8 protein affects the susceptibility to the compound] which affects kynurenic acid metabolic process] which affects the abundance of Kynurenic Acid, in Neural Stem Cells, Cell Line (PMID 34259569)
- [CHD8 protein affects the susceptibility to the compound] which affects lactate metabolic process, in Neural Stem Cells, Cell Line (PMID 34259569)
- [[CHD8 protein affects the susceptibility to the compound] which affects lactate metabolic process] which affects the abundance of Lactic Acid, in Neural Stem Cells, Cell Line (PMID 34259569)
- the compound results in increased positive regulation of cell death, in Embryo, Mammalian, Neural Stem Cells, Cell Line (PMID 25841707)
- the compound results in increased positive regulation of cell death, in Induced Pluripotent Stem Cells, Neurons, Cells, Cultured (PMID 25841707)
- 2-methyl-2H-pyrazole-3-carboxylic acid (2-methyl-4-o-tolylazophenyl)amide inhibits the reaction [the compound results in increased positive regulation of cell population proliferation], in MCF-7 Cells (PMID 32171938)
- 2-methyl-2H-pyrazole-3-carboxylic acid (2-methyl-4-o-tolylazophenyl)amide inhibits the reaction [the compound results in increased positive regulation of cell population proliferation], in Mammary Glands, Human, Cell Line, Tumor (PMID 32171938)
- NCEH1 mRNA promotes the reaction [the compound results in increased positive regulation of cell population proliferation], in MCF-7 Cells (PMID 32171938)
- NCEH1 mRNA promotes the reaction [the compound results in increased positive regulation of cell population proliferation], in Mammary Glands, Human, Cell Line, Tumor (PMID 32171938)
- the compound results in increased positive regulation of cell population proliferation, in MCF-7 Cells (PMID 32171938)
- the compound results in increased positive regulation of cell population proliferation, in Mammary Glands, Human, Cell Line, Tumor (PMID 32171938)
- Tamoxifen inhibits the reaction [the compound results in increased positive regulation of cell population proliferation], in MCF-7 Cells (PMID 32171938)
- Tamoxifen inhibits the reaction [the compound results in increased positive regulation of cell population proliferation], in Mammary Glands, Human, Cell Line, Tumor (PMID 32171938)
- [CHD8 protein affects the susceptibility to the compound] which affects S-adenosylhomocysteine metabolic process, in Neural Stem Cells, Cell Line (PMID 34259569)
- [[CHD8 protein affects the susceptibility to the compound] which affects S-adenosylhomocysteine metabolic process] which affects the abundance of S-Adenosylhomocysteine, in Neural Stem Cells, Cell Line (PMID 34259569)
- [CHD8 protein affects the susceptibility to the compound] which affects S-adenosylmethionine metabolic process, in Neural Stem Cells, Cell Line (PMID 34259569)
- [[CHD8 protein affects the susceptibility to the compound] which affects S-adenosylmethionine metabolic process] which affects the abundance of S-Adenosylmethionine, in Neural Stem Cells, Cell Line (PMID 34259569)
- [CHD8 protein affects the susceptibility to the compound] which affects tryptophan metabolic process, in Neural Stem Cells, Cell Line (PMID 34259569)
- [[CHD8 protein affects the susceptibility to the compound] which affects tryptophan metabolic process] which affects the abundance of Tryptophan, in Neural Stem Cells, Cell Line (PMID 34259569)

Compound: O,O-diethyl O-3,5,6-trichloro-2-pyridyl phosphate (MeSH C009618)
